Protein: Hadha (hydroxyacyl-CoA dehydrogenase trifunctional multienzyme complex subunit alpha)
Species: Mus musculus
Database: PhosphoSitePlus regulatory sites
Protein type: ACETYLTRANSFERASE; Acetyltransferase; Amino Acid Metabolism - lysine degradation; Amino Acid Metabolism - tryptophan; Amino Acid Metabolism - valine, leucine and isoleucine degradation; Carbohydrate Metabolism - butanoate; Carbohydrate Metabolism - propanoate; EC 1.1.1.211; EC 4.2.1.17; Lipid Metabolism - fatty acid; Lipid Metabolism - fatty acid elongation in mitochondria; Lipid Metabolism - unsaturated fatty acid biosynthesis; Lyase; Mitochondrial; Other Amino Acids Metabolism - beta-alanine; Oxidoreductase; Secondary Metabolites Metabolism - limonene and pinene degradation
UniProt: Q8BMS1

Modified sites with a known effect (3):
- K350 acetylation: YNGQVLCkKNKFGAP | function: enzymatic activity, inhibited | PMID 30323061
- K383 acetylation: IAQVSVDkGLKTLLK | domain 3HCDH_N | function: enzymatic activity, inhibited | PMID 30323061
- K406 acetylation: RGQQQVFkGLNDKVK | domain 3HCDH_N | function: enzymatic activity, inhibited | PMID 30323061
